LINC01030 (Homo sapiens): relations recorded in Comparative Toxicogenomics Database

LINC01030 is affected by aristolochic acid A [PMID 33212167].